NR3C1, nuclear receptor subfamily 3, group C, member 1 (glucocorticoid receptor) (Homo sapiens)

Lipid-related gene in the LIPID MAPS Proteome Database (LMP001048). Gene ID 2908. UniProt P04150.

Synonyms: GCCR; GCR; GCRST; GR; GRL
Map Location: 5q31.3
Summary: This gene encodes glucocorticoid receptor, which can function both as a transcription factor that binds to glucocorticoid response elements in the promoters of glucocorticoid responsive genes to activate their transcription, and as a regulator of other transcription factors. This receptor is typically found in the cytoplasm, but upon ligand binding, is transported into the nucleus. It is involved in inflammatory responses, cellular proliferation, and differentiation in target tissues. Mutations in this gene are associated with generalized glucocorticoid resistance. Alternative splicing of this gene results in transcript variants encoding either the same or different isoforms. Additional isoforms resulting from the use of alternate in-frame translation initiation sites have also been described, and shown to be functional, displaying diverse cytoplasm-to-nucleus trafficking patterns and distinct transcriptional activities (PMID:15866175). [provided by RefSeq, Feb 2011]
Disease: Glucocorticoid resistance (GCRES) [MIM
Function: Receptor for glucocorticoids (GC). Has a dual mode of action: as a transcription factor that binds to glucocorticoid response elements (GRE), both for nuclear and mitochondrial DNA, and as a modulator of other transcription factors. Affects inflammatory responses, cellular proliferation and differentiation in target tissues. Could act as a coactivator for STAT5-dependent transcription upon growth hormone (GH) stimulation and could reveal an essential role of hepatic GR in the control of body growth. Involved in chromatin remodeling. May play a negative role in adipogenesis through the regulation of lipolytic and antilipogenic genes expression. {ECO
Ptm: Acetylation by CLOCK reduces its binding to glucocorticoid response elements and its transcriptional activity.
Ptm: Increased proteasome-mediated degradation in response to glucocorticoids.
Ptm: Phosphorylated in the absence of hormone; becomes hyperphosphorylated in the presence of glucocorticoid. The Ser- 203-phosphorylated form is mainly cytoplasmic, and the Ser-211- phosphorylated form is nuclear. Transcriptional activity correlates with the amount of phosphorylation at Ser-211. May be dephosphorylated by PPP5C, attenuates NR3C1 action.
Ptm: Sumoylated; this reduces transcription transactivation.
Ptm: Ubiquitinated; restricts glucocorticoid-mediated transcriptional signaling.
Similarity: Belongs to the nuclear hormone receptor family. NR3 subfamily.
Similarity: Contains 1 nuclear receptor DNA-binding domain.
Subcellular Location: Cytoplasm. Mitochondrion. Nucleus. Note=Cytoplasmic in the absence of ligand, nuclear after ligand- binding.
Subcellular Location: Isoform Beta: Nucleus. Note=Localized largely in the nucleus.
Subunit: Heteromultimeric cytoplasmic complex with HSP90AA1, HSPA1A/HSPA1B, and FKBP5 or another immunophilin such as PPID, STIP1, or the immunophilin homolog PPP5C. Upon ligand binding FKBP5 dissociates from the complex and FKBP4 takes its place, thereby linking the complex to dynein and mediating transport to the nucleus, where the complex dissociates. Directly interacts with UNC45A. Binds to DNA as a homodimer, and as heterodimer with NR3C2 or the retinoid X receptor. Binds STAT5A and STAT5B homodimers and heterodimers. Interacts with NRIP1, POU2F1, POU2F2 and TRIM28. Interacts with several coactivator complexes, including the SMARCA4 complex, CREBBP/EP300, TADA2L (Ada complex) and p160 coactivators such as NCOA2 and NCOA6. Interaction with BAG1 inhibits transactivation. Interacts with HEXIM1, PELP1 and TGFB1I1. Interacts with NCOA1, NCOA3, SMARCA4, SMARCC1, SMARCD1, and SMARCE1. Interacts with CLOCK, CRY1 and CRY2 in a ligand- dependent fashion. Interacts with CIART. Interacts with RWDD3. Interacts with UBE2I/UBC9 and this interaction is enhanced in the presence of RWDD3. {ECO
Tissue Specificity: Widely expressed. In the heart, detected in left and right atria, left and right ventricles, aorta, apex, intraventricular septum, and atrioventricular node as well as whole adult and fetal heart.
GO function: glucocorticoid receptor activity (TAS); RNA polymerase II core promoter proximal region sequence-specific DNA binding (IDA); RNA polymerase II core promoter proximal region sequence-specific DNA binding transcription factor activity involved in positive regulation of transcription (IDA); sequence-specific DNA binding transcription factor activity (TAS); steroid binding (IEA); zinc ion binding (IEA)
GO process: adrenal gland development (IEA); chromatin modification (IEA); gene expression (TAS); glucocorticoid metabolic process (IEA); mammary gland duct morphogenesis (IEA); negative regulation of glucocorticoid mediated signaling pathway (IEA); positive regulation of neuron apoptotic process (IEA); positive regulation of transcription from RNA polymerase II promoter (IDA); regulation of glucocorticoid biosynthetic process (IEA); regulation of gluconeogenesis (IEA); regulation of transcription, DNA-templated (IDA); signal transduction (TAS); transcription, DNA-templated (TAS); transcription from RNA polymerase II promoter (TAS); transcription initiation from RNA polymerase II promoter (TAS)
GO component: cytoplasm (IDA); cytosol (IEA); membrane (IEA); mitochondrial matrix (TAS); nucleoplasm (TAS); nucleus (IDA)
Domains: Glucocorticoid receptor; Nuclear hormone receptor, ligand-binding; Nuclear hormone receptor, ligand-binding, core; Steroid hormone receptor; Zinc finger, NHR/GATA-type; Zinc finger, nuclear hormone receptor-type